IKBKAP: innate immunity interactions
Curated in InnateDB. Organism: Homo sapiens.

- ACACA interacts with IKBKAP (physical association). anti tag coimmunoprecipitation, embryonic kidney cell line, PMID 18303054; affinity chromatography technology, PMID 18303054
- BAG6 interacts with IKBKAP (physical association). two hybrid, PMID 16169070
- BMX interacts with IKBKAP (physical association). anti tag coimmunoprecipitation, embryonic kidney cell line, PMID 18303054; affinity chromatography technology, PMID 18303054
- CCT5 interacts with IKBKAP (physical association). two hybrid, PMID 16169070
- CDKN2B interacts with IKBKAP (physical association). two hybrid, PMID 16169070
- CHUK interacts with IKBKAP (physical association). anti tag coimmunoprecipitation, PMID 9751059; affinity chromatography technology, PMID 10094049; affinity chromatography technology, PMID 9751059
- CSTF2 interacts with IKBKAP (physical association). two hybrid, PMID 16169070
- Complex of 3 interactors (physical association). anti tag coimmunoprecipitation, embryonic kidney cell line, PMID 10094049
- Complex of 3 interactors (physical association). mass spectrometry studies of complexes, epithelial cell, cervical cancer cell line, PMID 11714725
- Complex of 9 interactors (physical association). anti tag coimmunoprecipitation, epithelial cell, embryonic kidney cell line, PMID 21903422
- DNAJB11 interacts with IKBKAP (physical association). anti tag coimmunoprecipitation, embryonic kidney cell line, PMID 18303054; affinity chromatography technology, PMID 18303054
- DYNC1H1 interacts with IKBKAP (physical association). anti tag coimmunoprecipitation, embryonic kidney cell line, PMID 18303054; affinity chromatography technology, PMID 18303054
- ELP2 interacts with IKBKAP (physical association). anti tag coimmunoprecipitation, embryonic kidney cell line, PMID 18303054; affinity chromatography technology, PMID 19834596; affinity chromatography technology, PMID 18303054
- ELP3 interacts with IKBKAP (physical association). anti tag coimmunoprecipitation, embryonic kidney cell line, PMID 18303054; chromatography technology, PMID 11714725; affinity chromatography technology, PMID 19834596; affinity chromatography technology, PMID 11714725; affinity chromatography technology, PMID 18303054
- HTT interacts with IKBKAP (physical association). two hybrid, PMID 15383276; pull down, PMID 15383276
- IKBKAP interacts with BARD1 (physical association). two hybrid, PMID 15383276
- IKBKAP interacts with FLNA (physical association). anti tag coimmunoprecipitation, embryonic kidney cell line, PMID 18303054; affinity chromatography technology, PMID 18303054
- IKBKAP interacts with PBX2 (physical association). two hybrid, PMID 14667819
- IKBKAP interacts with SNAPIN (physical association). two hybrid, PMID 16169070
- IKBKAP interacts with TTR (physical association). two hybrid, PMID 16169070; two hybrid, PMID 21900206
- IKBKAP physically associates with IKBKAP (physical association). anti tag coimmunoprecipitation, embryonic kidney cell line, PMID 18303054
- IKBKAP physically interacts with ELP3 (physical interaction). affinity chromatography technology, epithelial cell, cervical cancer cell line, PMID 11714725; pull down, PMID 11818576
- IKBKB interacts with IKBKAP (physical association). anti tag coimmunoprecipitation, PMID 9751059; anti bait coimmunoprecipitation, PMID 9751059; affinity chromatography technology, PMID 9751059
- MAN2A2 interacts with IKBKAP (physical association). two hybrid, PMID 16169070
- MAP3K14 interacts with IKBKAP (physical association). anti tag coimmunoprecipitation, PMID 9751059; anti bait coimmunoprecipitation, PMID 9751059; affinity chromatography technology, PMID 9751059
- MAPK8 interacts with IKBKAP (physical association). anti bait coimmunoprecipitation, breast, PMID 12058026; affinity chromatography technology, PMID 12058026
- MAPK8 physically interacts with IKBKAP (physical interaction). two hybrid, PMID 12058026; enzymatic study, PMID 12058026; pull down, PMID 12058026
- MYLK2 interacts with IKBKAP (physical association). anti tag coimmunoprecipitation, embryonic kidney cell line, PMID 18303054; affinity chromatography technology, PMID 18303054
- NDUFB9 interacts with IKBKAP (physical association). two hybrid, PMID 16169070
- NFKBIA interacts with IKBKAP (physical association). tandem affinity purification, PMID 14743216
- NIPSNAP3A interacts with IKBKAP (physical association). two hybrid, PMID 16169070
- PKM2 interacts with IKBKAP (physical association). anti tag coimmunoprecipitation, embryonic kidney cell line, PMID 18303054; affinity chromatography technology, PMID 18303054
- PLP2 interacts with IKBKAP (physical association). two hybrid, PMID 16169070
- PRDX1 interacts with IKBKAP (physical association). anti tag coimmunoprecipitation, embryonic kidney cell line, PMID 18303054; affinity chromatography technology, PMID 18303054
- PSMB5 interacts with IKBKAP (physical association). anti tag coimmunoprecipitation, embryonic kidney cell line, PMID 18303054; affinity chromatography technology, PMID 18303054
- PSMC5 interacts with IKBKAP (physical association). anti tag coimmunoprecipitation, embryonic kidney cell line, PMID 18303054; affinity chromatography technology, PMID 18303054
- Phosphorylation of IKBKAP by MAPK8 (phosphorylation reaction; MAPK8 as enzyme, IKBKAP as enzyme target). in-gel kinase assay, PMID 12058026
- SDHAF2 interacts with IKBKAP (physical association). two hybrid, PMID 16169070
- TAC3 interacts with IKBKAP (physical association). two hybrid, PMID 16169070
- TXNDC9 interacts with IKBKAP (physical association). two hybrid, PMID 16169070
- USP9X interacts with IKBKAP (physical association). anti tag coimmunoprecipitation, embryonic kidney cell line, PMID 18303054; affinity chromatography technology, PMID 18303054